uncharacterized protein
KEGG ortholog K07033

Functional classification
* KEGG Orthology (KO) > Not Included in Pathway or Brite > Poorly characterized > Function unknown

Cross-references
* COG: COG0719
